Pathway figure: miRNA and lncRNA Expression Networks Modulate Cell Cycle and DNA Repair Inhibition in Senescent Prostate Cells
Paper: miRNA and lncRNA Expression Networks Modulate Cell Cycle and DNA Repair Inhibition in Senescent Prostate Cells. Willian A. da Silveira, et al. Genes (Basel). 2022 Feb;13(2):208. PMC8872619, F3
Possible Homo sapiens genes, matched automatically to the figure's text: SNHG5, CDK1, SERHL, BCYRN1, FOXM1, EGFR, H19

Caption: Network representation of lncRNAs and miRNAs gene targets for prostate cell senescence. Only genes related to DNA Repair are presented. The gene target EGFR (belonging to the Prostate Cancer KEGG pathway) is highlighted as is FOXM1, CDK1, (from the Cellular Senescence pathway). The lncRNAs LINC00152 and LINC00313 are not depicted as they do not have any gene target mapping to either the Prostate Cancer and Cellular Senescence pathways. Blue indicates down-regulated and red up-regulated in senescent cells relative to non senescent cells. Genes are presented as rectangles, miRNAs as triangles, and lncRNAs as octagons. EGFR, FOXM1, CDK1 are indicated with arrows.
